Organism: Vibrio vulnificus (strain CMCP6)

Member: Galactokinase, gene galK (VV1_1772), UniProt Q8DBN9, EC 2.7.1.6
  alpha-D-galactose + ATP = alpha-D-galactose 1-phosphate + ADP + H(+) [RHEA:13553]
  Location: Cytoplasm
  Evidence for the pathway: by sequence model

Pathway: galactose metabolism (carbohydrate metabolism) in Vibrio vulnificus (strain CMCP6).
